Sox18 (SRY (sex determining region Y)-box 18)
Mus musculus, TRRUST v2

Content: regulatory links found by sentence-based text mining and checked by hand

Activated targets (2):
- Oprm1 (opioid receptor, mu 1): PMID 11353810, 21198637
- Prox1 (prospero homeobox 1): PMID 20360386
